Organism: Rattus norvegicus
Assembly: Heterodimer

Components:
Bad (Bcl2-associated agonist of cell death, UniProt O35147), 1 copy
Bcl2l1 (Bcl-2-like protein 1, UniProt P53563-1), 1 copy

Evidence: biological system reconstruction evidence based on orthology evidence used in manual assertion (ECO:0005544)
References: PMID 14634621

Complex: BAD:BCL-XL complex
Complex Portal accession: CPX-2022
Also called: BAD:BCL-XL; BAD:BCLXL; BCL-XL:BAD; BCLXL:BAD

BH3 domain-containing BAD interacts with and inhibits anti-apoptotic BCL-XL.

Gene Ontology: positive regulation of apoptotic process (GO:0043065); BAD-BCL-xl complex (GO:0097137)